A lipid-related gene of Caenorhabditis elegans (LIPID MAPS Proteome Database).

EC Number: 1.2.4.4
Catalytic Activity: 3-methyl-2-oxobutanoate + [dihydrolipoyllysine-residue (2-methylpropanoyl)transferase] lipoyllysine = [dihydrolipoyllysine-residue (2- methylpropanoyl)transferase] S-(2- methylpropanoyl)dihydrolipoyllysine + CO(2). {ECO:0000269 PubMed:15340492}.
Cofactor: Name=thiamine diphosphate; Xref=ChEBI:CHEBI:58937; Evidence={ECO:0000250};
Function: The branched-chain alpha-keto dehydrogenase complex catalyzes the overall conversion of alpha-keto acids to acyl-CoA and CO(2). It contains multiple copies of three enzymatic components: branched-chain alpha-keto acid decarboxylase (E1), lipoamide acyltransferase (E2) and lipoamide dehydrogenase (E3) (By similarity). Required for the production of the monomethyl branched-chain fatty acids (mmBCFAs) isopentadecanoate (C15iso) and isoheptadecanoate (C17iso). {ECO:0000250, ECO:0000269 PubMed:15340492}.
Pathway: Lipid metabolism; fatty acid biosynthesis. {ECO:0000269 PubMed:15340492}.
Similarity: Belongs to the BCKDHA family. {ECO:0000305}.
Subcellular Location: Mitochondrion matrix {ECO:0000250}.
KEGG pathways: Metabolic pathways; Valine, leucine and isoleucine degradation
Reactome pathways: Branched-chain amino acid catabolism; Metabolism of amino acids and derivatives
GO function: 3-methyl-2-oxobutanoate dehydrogenase (2-methylpropanoyl-transferring) activity (IEA); metal ion binding (IEA)
GO process: fatty acid biosynthetic process (IEA)
GO component: mitochondrion (IEA)
Domains: Dehydrogenase, E1 component; Thiamin diphosphate-binding fold

Name of this entry: Y39E4A.3, Protein Y39E4A.3 (Caenorhabditis elegans).